Organism: Oryza sativa

Steps in order:

(1) Phenylalanine ammonia-lyase
L-phenylalanine is converted into trans-cinnamate by enzymatic activity of phenyl ammonia-lyase.
Inputs: L-Phe
Outputs: NH3 + trans-cinnamate
Takes place in: cytosol
Catalysed by: phenylalanine ammonia-lyase, phenylalanine ammonia-lyase activity (EC 4.3.1.24)
Where:
  L-Phe = L-phenylalanine zwitterion
  trans-cinnamate = trans-cinnamic acid
  phenylalanine ammonia-lyase = any of phenylalanine ammonia-lyase (LOC_OS04G43760.1) (Os04g0518100), phenylalanine ammonia-lyase (LOC_OS02G41680.1) (ZB8), phenylalanine ammonia-lyase (LOC_OS02G41670.1), phenylalanine ammonia-lyase (LOC_OS04G43800.1) (Os04g0518400), phenylalanine ammonia-lyase (LOC_OS02G41630.1) (PAL), phenylalanine ammonia-lyase (LOC_OS02G41650.1) (Os02g0626400), phenylalanine ammonia-lyase (LOC_OS12G33610.1), phenylalanine ammonia-lyase (LOC_OS05G35290.1), phenylalanine ammonia-lyase (LOC_OS11G48110.1) (Os11g0708900)
Follows, from another pathway: aromatic amino acid transferase
Followed by: step 2
Leads on, in another pathway, to: trans-cinnamate+coenzyme A->(E)-cinnamoyl-CoA+H2O

(2) Trans-cinnamate 4-monooxygenase
Trans-cinnamate is converted into 4-coumarate by enzymatic activity of trans-cinnamate 4-monooxygenase.
Inputs: trans-cinnamate + O2 + NADPH + H+
Outputs: H2O + NADP+ + 4-coumarate
Takes place in: cytosol
Catalysed by: Trans-cinnamate 4-monooxygenase., trans-cinnamate 4-monooxygenase activity (EC 1.14.14.91)
Where:
  4-coumarate = trans-4-coumaric acid
  Trans-cinnamate 4-monooxygenase. = any of cytochrome P450 (LOC_OS05G25640.1) (C4HL), cytochrome P450 (LOC_OS01G60450.1)
Leads on, in another pathway, to: 4-coumarate+NADPH+O2->caffeate+H2O+NADP+

Genes (11): C4HL, LOC_OS01G60450, LOC_OS02G41670, LOC_OS05G35290, LOC_Os12g33610, Os02g0626400, Os04g0518100, Os04g0518400, Os11g0708900, PAL, ZB8

Pathway: Phenylpropanoid biosynthesis, initial reactions
Plant Reactome R-OSA-1119582; GO: coumarin biosynthetic process (GO:0009805)

Part of: Secondary metabolism

Developed by Gramene.org
phenylpropanoid biosynthesis, initial reactions : Contains the initial reactions of phenylpropanoid metabolism, from L-phenylalanine to 4-coumarate. Phenylpropanoids form a large class of secondary metabolites in plants that include phenylpropanoid esters, flavonoids, anthocyanins and as well as precursors of lignin.
PMID: 11141171, 9214757, 8534851